Organism: Olisthodiscus luteus (Marine phytoflagellate)

Member: Magnesium-chelatase subunit ChlI, gene chlI, UniProt Q32742, EC 6.6.1.1
  protoporphyrin IX + Mg(2+) + ATP + H2O = Mg-protoporphyrin IX + ADP + phosphate + 3 H(+) [RHEA:13961]
  Location: Plastid, chloroplast
  Function: Involved in chlorophyll biosynthesis; introduces a magnesium ion into protoporphyrin IX to yield Mg-protoporphyrin IX.

Pathway: chlorophyll biosynthesis (porphyrin-containing compound metabolism) in Olisthodiscus luteus (Marine phytoflagellate).
